STARD3NL (Homo sapiens): relations recorded in Comparative Toxicogenomics Database
This database curates links between chemicals and genes. Its gene-to-gene pairs are inferred by rule, often only because both genes are linked to the same chemical, so the cited papers may not show a direct effect.

STARD3NL has its state changed by ABCB1 [PMID 25728017, 28903495]; ALAD [PMID 16341691, 19515364, 20510440, 28903495, 30025905, 30081045]; ALDH2 [PMID 28212632, 28903495]; AQP7 [PMID 11972053, 32406909]; AQP9 [PMID 11972053, 19341753, 32406909]; AS3MT [PMID 28537708, 32406909]; BACH1 [PMID 28903495, 36096218]; CTSL [PMID 23968587, 32406909]; GCLM [PMID 25728017, 28903495]; GSTO1 [PMID 16930657, 32406909]; GSTT1 [PMID 25728017, 28903495]; HECTD4 [PMID 28212632, 28903495]; MT2A [PMID 22005883, 28903495]; MYL2 [PMID 28212632, 28903495]; PNP [PMID 12928150, 19248796, 32406909]; SLC11A2 [PMID 25483413, 28903495]; SLC4A7 [PMID 17687451, 28903495]; SLCO1B1 [PMID 16479312, 32406909]; STIM1 [PMID 24953315, 28903495]; TRPC1 [PMID 24953315, 28903495]; VDR [PMID 19515364, 20692022, 23433214, 28903495].
STARD3NL is affected by 2,3,7,8-tetrachlorodibenzodioxine [PMID 17101203]; 4,4'-sulfonyldiphenol [PMID 31601247]; CGP 52608 [PMID 28238834]; FR900359 [PMID 37730182]; Resveratrol [PMID 23557933]; aflatoxin B1 [PMID 27153756]; alpha phellandrene [PMID 25075043]; arsenite(3-) [PMID 32406909]; benzo[a]pyrene [PMID 27901495]; benzo[a]pyrene diol epoxide I [PMID 19150397]; benzo[e]pyrene [PMID 30157460]; bisphenol A [PMID 31601247]; caffeine [PMID 35688186]; coumarin [PMID 35688186]; doxorubicin [PMID 29803840]; fulvestrant [PMID 31601247]; lead(0) [PMID 28903495]; methapyrilene [PMID 30157460]; phenobarbital [PMID 19159669].
STARD3NL is in a complex with G3BP1; RORA.